Text mining of the figure suggests these Homo sapiens genes: PGR, PTGER2, PTGER4
Text mining of the figure suggests these Mus musculus genes: Pgr, Ptger2, Ptger4

Caption: How progesterone changes the effect of prostaglandin E2 (PGE2) signaling in endometrial stromal cells. Prostaglandin E2 is an inflammatory signal that is produced in response to the presence of an implanting embryo. The endometrial fibroblasts usually express the PTGER4 receptor, which activates the PI3K/AKT signaling pathway that is supporting proliferation. However, in the presence of progesterone, which indicates that ovulation has happened and an embryo could be on its way, the stromal fibroblast expresses PTGER2, which signals through the cAMP/PKA pathway supporting differentiation. PGE2, in conjunction with progesterone, is thus signaling to the stromal cells that an embryo is likely implanting and that it should differentiate into a decidual stromal cell (modified after fig. 7 in Stadtmauer and Wagner, ).
Paper: Co‐option of stress mechanisms in the origin of evolutionary novelties. Alan C. Love, et al. Evolution. 2022 Mar;76(3):394-413. PMC9303342, F2
Pathway figure: Co‐option of stress mechanisms in the origin of evolutionary novelties
